A tailoring enzyme of natural product biosynthesis.

Organism: Rhodocybe pseudopiperita
Cluster: pleuromutilin (MIBiG BGC0002181)

Reaction 1: acetylation. Acetylation, O-acetylation of mutilin to produce 14-acetyl-mutilin
  C=C[C@]1(C)C[C@@H](O)[C@]2(C)[C@H](C)CC[C@]3(CCC(=O)[C@H]32)[C@@H](C)[C@@H]1O => C=C[C@]1(C)C[C@@H](OC(C)=O)[C@]2(C)[C@H](C)CC[C@]3(CCC(=O)[C@H]32)[C@@H](C)[C@@H]1O
  reaction SMARTS: [#6:1]\[#6@:2]1-[#6@:22](/[#8:23])-[#6@@:18](-[#6:20]=[#6:21])(\[#6:19])-[#6:17]-[#6@@:15](\[#8:16])-[#6@:9]2(\[#6:14])-[#6@@:10](-[#6:12]-[#6:13]/[#6@@:3]3-1-[#6:7]-[#6:6]-[#6:5](=[#8:8])\[#6@:4]-3-2)/[#6:11]>>[#6:1]\[#6@:2]1-[#6@:22](/[#8:23])-[#6@@:18](-[#6:20]=[#6:21])(\[#6:19])-[#6:17]-[#6@@:15](\[#8:16]-[#6](=[#8])-[#6])-[#6@:9]2(\[#6:14])-[#6@@:10](-[#6:12]-[#6:13]/[#6@@:3]3-1-[#6:7]-[#6:6]-[#6:5](=[#8:8])\[#6@:4]-3-2)/[#6:11]
  evidence: Heterologous expression; doi:10.1038/s41467-017-01659-1, doi:10.1002/cbic.201700434
Reaction 2: acetylation. Acetylation, O-acetylation of 3,11-diol-mutilin to produce 3,11-diol-14-acetyl-mutilin
  C=C[C@]1(C)C[C@@H](O)[C@]2(C)[C@H](C)CC[C@]3(CC[C@@H](O)[C@H]32)[C@@H](C)[C@@H]1O => C=C[C@]1(C)C[C@@H](OC(C)=O)[C@]2(C)[C@H](C)CC[C@]3(CC[C@@H](O)[C@H]32)[C@@H](C)[C@@H]1O
  reaction SMARTS: [#6:1]/[#6@:2]1(-[#6:23]-[#6@@:21](/[#8:22])-[#6@:19]2(\[#6:20])-[#6@:12](/[#6:13])-[#6:11]-[#6:10]\[#6@:9]3(-[#6:18]-[#6:17]-[#6@@:15](\[#8:16])-[#6@:14]\3-2)-[#6@@:7](/[#6:8])-[#6@@:5]-1\[#8:6])-[#6:3]=[#6:4]>>[#6:1]/[#6@:2]1(-[#6:23]-[#6@@:21](/[#8:22]-[#6](=[#8])-[#6])-[#6@:19]2(\[#6:20])-[#6@:12](/[#6:13])-[#6:11]-[#6:10]\[#6@:9]3(-[#6:18]-[#6:17]-[#6@@:15](\[#8:16])-[#6@:14]\3-2)-[#6@@:7](/[#6:8])-[#6@@:5]-1\[#8:6])-[#6:3]=[#6:4]
  evidence: Heterologous expression; doi:10.1039/d2sc06638f

References: doi:10.1038/s41467-017-01659-1, doi:10.1002/cbic.201700434, doi:10.1038/srep25202, doi:10.1039/d2sc06638f

The enzyme is Ple2, Acetyltransferase (MITE MITE0000177; uniprot A0A6S6QLX9, genpept BCI98770.1).